5-dehydro-L-gluconate = keto-D-tagaturonate
Rhea reaction RHEA:53272

Left side:
- 5-dehydro-L-gluconate: CHEBI:137108; formula C6H9O7, charge -1; SMILES O=C([O-])[C@@H](O)[C@H](O)[C@@H](O)C(=O)CO
Right side:
- keto-D-tagaturonate [D-tagaturonate]: CHEBI:17886; formula C6H9O7, charge -1; SMILES O=C([O-])[C@@H](O)[C@H](O)[C@H](O)C(=O)CO
Reaction SMILES (left to right): O=C([O-])[C@@H](O)[C@H](O)[C@@H](O)C(=O)CO>>O=C([O-])[C@@H](O)[C@H](O)[C@H](O)C(=O)CO
Status: approved, chemically balanced.
Cross-references: MetaCyc RXN-14360

Enzymes curated in Swiss-Prot (1 proteins, 1 organisms):
- Thermotoga maritima (strain ATCC 43589 / DSM 3109 / JCM 10099 / NBRC 100826 / MSB8): iolO, 5-keto-L-gluconate epimerase (Q9WYP7; experimental; PMID:23441918)

Literature: PMID:23441918
